Enzyme: beta-L-rhamnosidase
EC 3.2.1.43
Class: Hydrolases > Glycosylases > Glycosidases, i.e. enzymes that hydrolyse O- and S-glycosyl compounds
Systematic name: beta-L-rhamnoside rhamnohydrolase

Reaction:
* Hydrolysis of terminal, non-reducing beta-L-rhamnose residues in beta-L-rhamnosides

History:
* EC 3.2.1.43 created 1972

References:
* Barker SA et al. Arrangement of the L-rhamnose units in Diplococcus pneumoniae type II polysaccharide. Carbohydr Res 1:106-115 (1965)
